CATSPER1 (Homo sapiens): relations recorded in Comparative Toxicogenomics Database
Gene-to-gene relations here were derived automatically, often by joining two papers through a shared chemical. They need not mean that one gene acts on the other.

CATSPER1 is affected by CGP 52608 [PMID 28238834]; aflatoxin B1 [PMID 22100608]; all-trans-retinoic acid [PMID 33167477]; benzo[a]pyrene [PMID 21871943, 27901495]; crocidolite asbestos [PMID 29523930]; rotenone [PMID 29955902]; silicon dioxide [PMID 25895662]; testosterone [PMID 33359661].
CATSPER1 is in a complex with RORA.